oprm1 (ZFIN:ZDB-GENE-010125-1)
Organism: Danio rerio
Type: Gene Ontology causal activity model

Annotated activities:
- oprm1 has G protein-coupled enkephalin receptor activity [direct assay: PMID 28284867]
- oprm1 has morphine receptor activity [direct assay: PMID 28284867]
Other statements:
- oprm1 (located in plasma membrane) [direct assay: PMID 28284867]